Terpenoid biosynthesis in Hyoscyamus muticus (Egyptian henbane)

Class: Secondary metabolite biosynthesis

Member: Vetispiradiene synthase 1, UniProt Q39978, EC 4.2.3.21
  (2E,6E)-farnesyl diphosphate = (-)-vetispiradiene + diphosphate [RHEA:10340] PMID:7706281
  Cofactors: Mg(2+)
  Location: Cytoplasm
  Function: Sesquiterpene synthase that catalyzes the formation of vetispiradiene from trans,trans-farnesyl diphosphate. The initial internal cyclization produces the monocyclic intermediate germacrene A.
Member: Vetispiradiene synthase 2, UniProt Q39979, EC 4.2.3.21
  (2E,6E)-farnesyl diphosphate = (-)-vetispiradiene + diphosphate [RHEA:10340] PMID:7706281
  Cofactors: Mg(2+)
  Location: Cytoplasm
Member: Vetispiradiene synthase 3, UniProt Q39980, EC 4.2.3.21
  (2E,6E)-farnesyl diphosphate = (-)-vetispiradiene + diphosphate [RHEA:10340] PMID:7706281
  Cofactors: Mg(2+)
  Location: Cytoplasm
